Organism: Salmonella agona (strain SL483)

Sub-pathway: D-glyceraldehyde 3-phosphate and glycerone phosphate from D-glucose
Step 2 of 4: Glucose-6-phosphate isomerase, gene pgi (SeAg_B4478), UniProt B5F1P0, EC 5.3.1.9
  alpha-D-glucose 6-phosphate = beta-D-fructose 6-phosphate [RHEA:11816]
  Location: Cytoplasm
  Function: Catalyzes the reversible isomerization of glucose-6-phosphate to fructose-6-phosphate.
  Evidence for the pathway: by sequence model
Step 3 of 4: ATP-dependent 6-phosphofructokinase, gene pfkA (SeAg_B4308), UniProt B5F0P6, EC 2.7.1.11
  beta-D-fructose 6-phosphate + ATP = beta-D-fructose 1,6-bisphosphate + ADP + H(+) [RHEA:16109]
  Cofactors: Mg(2+)
  Regulation: Allosterically activated by ADP and other diphosphonucleosides, and allosterically inhibited by phosphoenolpyruvate.
  Location: Cytoplasm
  Function: Catalyzes the phosphorylation of D-fructose 6-phosphate to fructose 1,6-bisphosphate by ATP, the first committing step of glycolysis.
  Evidence for the pathway: by sequence model

Sub-pathway: D-glyceraldehyde 3-phosphate from glycerone phosphate
Step 1 of 1: Triosephosphate isomerase, gene tpiA (SeAg_B4327), UniProt B5F0R2, EC 5.3.1.1
  D-glyceraldehyde 3-phosphate = dihydroxyacetone phosphate [RHEA:18585]
  Location: Cytoplasm
  Function: Involved in the gluconeogenesis. Catalyzes stereospecifically the conversion of dihydroxyacetone phosphate (DHAP) to D-glyceraldehyde-3-phosphate (G3P).
  Evidence for the pathway: by sequence model

Sub-pathway: pyruvate from D-glyceraldehyde 3-phosphate
Step 2 of 5: Phosphoglycerate kinase, gene pgk (SeAg_B3231), UniProt B5F5J4, EC 2.7.2.3
  (2R)-3-phosphoglycerate + ATP = (2R)-3-phospho-glyceroyl phosphate + ADP [RHEA:14801]
  Location: Cytoplasm
  Evidence for the pathway: by sequence model
Step 3 of 5: 2,3-bisphosphoglycerate-dependent phosphoglycerate mutase, gene gpmA (SeAg_B0808), UniProt B5F050, EC 5.4.2.11
  (2R)-2-phosphoglycerate = (2R)-3-phosphoglycerate [RHEA:15901]
  Evidence for the pathway: by sequence model
Step 3 of 5: Probable phosphoglycerate mutase GpmB, gene gpmB (SeAg_B4909), UniProt B5F543, EC 5.4.2.-
  (2R)-2-phosphoglycerate = (2R)-3-phosphoglycerate [RHEA:15901]
  Evidence for the pathway: by sequence model
Step 4 of 5: Enolase, gene eno (SeAg_B3085), UniProt B5F4N9, EC 4.2.1.11
  (2R)-2-phosphoglycerate = phosphoenolpyruvate + H2O [RHEA:10164]
  Cofactors: Mg(2+)
  Location: Cytoplasm. Secreted. Cell surface
  Evidence for the pathway: by sequence model

Pathway: glycolysis (carbohydrate degradation) in Salmonella agona (strain SL483).
